# Gephyrin-containing complex at inhibitory synapse
KEGG network element N01890, Homo sapiens
Type: Reference

## Definition
NRXN == NLGN2 == GPHN == ARHGEF9

## Steps
Step 1: NRXN (NRXN1, NRXN2, NRXN3) forms a complex with NLGN2.
Step 2: NLGN2 forms a complex with GPHN.
Step 3: GPHN forms a complex with ARHGEF9.

## Genes
  NRXN1; neurexin 1 (GeneID 9378)
  NRXN2; neurexin 2 (GeneID 9379)
  NRXN3; neurexin 3 (GeneID 9369)
  NLGN2; neuroligin 2 (GeneID 57555)
  GPHN; gephyrin (GeneID 10243)
  ARHGEF9; Cdc42 guanine nucleotide exchange factor 9 (GeneID 23229)

## Network maps
  Neuroactive ligand signaling (nt06544)

## References
  Papadopoulos T and Soykan T. The role of collybistin in gephyrin clustering at inhibitory synapses: facts and open questions. Front Cell Neurosci 5:11 (2011) doi:10.3389/fncel.2011.00011
  Jacob TC et al. GABA(A) receptor trafficking and its role in the dynamic modulation of neuronal inhibition. Nat Rev Neurosci 9:331-43 (2008) doi:10.1038/nrn2370
  Kneussel M. Dynamic regulation of GABA(A) receptors at synaptic sites. Brain Res Brain Res Rev 39:74-83 (2002) doi:10.1016/S0165-0173(02)00159-5
  Soykan T et al. A conformational switch in collybistin determines the differentiation of inhibitory postsynapses. EMBO J 33:2113-33 (2014) doi:10.15252/embj.201488143
